Text mining of the figure suggests these Mus musculus genes: oh, Gc, Src

Caption: Model of the signaling pathway for membrane glucocorticoid receptor-induced endocannabinoid synthesis. The membrane-associated glucocorticoid receptor (GR) may be either the nuclear glucocorticoid receptor located at the membrane or an as-yet unidentified G protein-coupled receptor. Binding of glucocorticoid (GC) to the membrane GR triggers activation of PKA early in the pathway, upstream from PKC and ERK-MAPK, presumably via a Gαs-dependent mechanism (). PKA then activates a series of signaling molecules, including Src, PLC, PKC, IP3 receptors, and ERK-MAP kinase. Our data suggest that activation of PLC occurs without upstream activation of Gq, and that this leads to IP3 and PKC production. The glucocorticoid-induced endocannabinoid release also requires IP3 receptor activation and store calcium mobilization. The endocannabinoid synthesized by glucocorticoid activation of a membrane receptor is likely to be 2-AG.
Paper: Cell signaling dependence of rapid glucocorticoid-induced endocannabinoid synthesis in hypothalamic neuroendocrine cells. Christina Harris, et al. Neurobiol Stress. 2019 Feb;10:100158. PMC6535624, F6
Pathway figure: The signaling pathway for membrane glucocorticoid receptor-induced endocannabinoid synthesis
